# hsa-miR-548a-5p

Organism: Homo sapiens
Source: miRTarBase
Content: experimentally tested microRNA to target interactions; genes are those of the organism named

Repressed targets with strong evidence (1):
- IFT88 (intraflagellar transport 88): Luciferase reporter assay, qRT-PCR, Western blot; PMID 27340352

Weak evidence from HITS-CLIP, PMID 19536157 (4):
- SDAD1 (SDA1 domain containing 1)
- SETD7 (SET domain containing 7, histone lysine methyltransferase)
- RYBP (RING1 and YY1 binding protein)
- ZBTB37 (zinc finger and BTB domain containing 37)

Weak evidence from HITS-CLIP, PMID 23313552 (5):
- AQP3 (aquaporin 3 (Gill blood group))
- ITGB8 (integrin subunit beta 8)
- MKI67 (marker of proliferation Ki-67)
- PCGF5 (polycomb group ring finger 5)
- SLC43A3 (solute carrier family 43 member 3)

Weak evidence from HITS-CLIP, PMID 23706177 (1):
- MTHFD1 (methylenetetrahydrofolate dehydrogenase, cyclohydrolase and formyltetrahydrofolate synthetase 1)

Weak evidence from HITS-CLIP, PMID 23824327 (7):
EBNA1BP2, CLDN16, PRKG2, PLEKHG7, CTCFL, LYRM2, KDM5A

Weak evidence from HITS-CLIP, PMID 24906430 (1):
SMIM15

Weak evidence from HITS-CLIP, PMID 27418678 (3):
- AKAP11 (A-kinase anchoring protein 11)
- MYO18A (myosin XVIIIA)
- ZNF395 (zinc finger protein 395)

Weak evidence from PAR-CLIP, PMID 20371350 (31):
- BACH1 (BTB domain and CNC homolog 1)
- BBS10 (Bardet-Biedl syndrome 10)
- BMI1 (BMI1 proto-oncogene, polycomb ring finger)
- CBX3 (chromobox 3)
- CCDC80 (coiled-coil domain containing 80)
- CLDN12 (claudin 12)
- COMMD3-BMI1 (COMMD3-BMI1 readthrough)
- FOXK1 (forkhead box K1)
- GRPEL2 (GrpE like 2, mitochondrial)
- HSP90AA1 (heat shock protein 90 alpha family class A member 1)
- KHSRP (KH-type splicing regulatory protein)
- KIAA1586 (KIAA1586)
- KIF3A (kinesin family member 3A)
- LEPROT (leptin receptor overlapping transcript)
- MAP2K1 (mitogen-activated protein kinase kinase 1)
- MPZL1 (myelin protein zero like 1)
- MSANTD4 (Myb/SANT DNA binding domain containing 4 with coiled-coils)
- NHS (NHS actin remodeling regulator)
- PLAGL2 (PLAG1 like zinc finger 2)
- PRRC1 (proline rich coiled-coil 1)
- RAB8B (RAB8B, member RAS oncogene family)
- RCC2 (regulator of chromosome condensation 2)
- SLC67A2 (solute carrier family 67 member 2)
- TBC1D13 (TBC1 domain family member 13)
- THRAP3 (thyroid hormone receptor associated protein 3)
- TNIP2 (TNFAIP3 interacting protein 2)
- VDAC2 (voltage dependent anion channel 2)
- YAP1 (Yes1 associated transcriptional regulator)
- ZBTB43 (zinc finger and BTB domain containing 43)
- ZNF724 (zinc finger protein 724)
- ZWINT (ZW10 interacting kinetochore protein)

Weak evidence from PAR-CLIP, PMID 21572407 (51):
- SLC35D4 (solute carrier family 35 member D4)
- KPNA1 (karyopherin subunit alpha 1)
- HOXA13 (homeobox A13)
- SYNCRIP (synaptotagmin binding cytoplasmic RNA interacting protein)
- FAM135A (family with sequence similarity 135 member A)
- PARP15 (poly(ADP-ribose) polymerase family member 15)
- GPR27 (G protein-coupled receptor 27)
- HMGN2 (high mobility group nucleosomal binding domain 2)
- GIMAP4 (GTPase, IMAP family member 4)
- PTP4A1 (protein tyrosine phosphatase 4A1)
- WBP4 (WW domain binding protein 4)
- UBE2D2 (ubiquitin conjugating enzyme E2 D2)
- MAP2K4 (mitogen-activated protein kinase kinase 4)
- UBE2H (ubiquitin conjugating enzyme E2 H)
- LIPA (lipase A, lysosomal acid type)
- RPL7L1 (ribosomal protein L7 like 1)
- SPC25 (SPC25 component of NDC80 kinetochore complex)
- KLRC3 (killer cell lectin like receptor C3)
- SIK1 (salt inducible kinase 1)
- FOXN2 (forkhead box N2)
- SPCS3 (signal peptidase complex subunit 3)
- HPRT1 (hypoxanthine phosphoribosyltransferase 1)
- ABHD5 (abhydrolase domain containing 5, lysophosphatidic acid acyltransferase)
- CRNKL1 (crooked neck pre-mRNA splicing factor 1)
- ANGPTL3 (angiopoietin like 3)
- METTL8 (methyltransferase 8, tRNA N3-cytidine)
- PEX7 (peroxisomal biogenesis factor 7)
- ESYT1 (extended synaptotagmin 1)
- PDE12 (phosphodiesterase 12)
- SH3BGRL (SH3 domain binding glutamate rich protein like)
- RGPD4 (RANBP2 like and GRIP domain containing 4)
- SIX4 (SIX homeobox 4)
- KLF7 (KLF transcription factor 7)
- KLHL28 (kelch like family member 28)
- FAM53C (family with sequence similarity 53 member C)
- KATNAL1 (katanin catalytic subunit A1 like 1)
- ACSM2B (acyl-CoA synthetase medium chain family member 2B)
- ENPP5 (ectonucleotide pyrophosphatase/phosphodiesterase family member 5)
- PCMTD1 (protein-L-isoaspartate (D-aspartate) O-methyltransferase domain containing 1)
- PTBP1 (polypyrimidine tract binding protein 1)
- DR1 (down-regulator of transcription 1)
- ATP5MC3 (ATP synthase membrane subunit c locus 3)
- CHEK2 (checkpoint kinase 2)
- SLC5A3 (solute carrier family 5 member 3)
- G3BP1 (G3BP stress granule assembly factor 1)
- PRELID1 (PRELI domain containing 1)
- MKLN1 (muskelin 1)
- XKR9 (XK related 9)
- H2BC5 (H2B clustered histone 5)
- GPC4 (glypican 4)
- XIAP (X-linked inhibitor of apoptosis)

Weak evidence from PAR-CLIP, PMID 22012620 (16):
- ARL13B (ARF like GTPase 13B)
- CCNB1 (cyclin B1)
- CSE1L (chromosome segregation 1 like)
- EFNA5 (ephrin A5)
- ETNK1 (ethanolamine kinase 1)
- FRY (FRY microtubule binding protein)
- GDE1 (glycerophosphodiester phosphodiesterase 1)
- HMBOX1 (homeobox containing 1)
- IKZF5 (IKAROS family zinc finger 5)
- PAFAH1B2 (platelet activating factor acetylhydrolase 1b catalytic subunit 2)
- PANX1 (pannexin 1)
- RAB32 (RAB32, member RAS oncogene family)
- RBM4B (RNA binding motif protein 4B)
- SHISA9 (shisa family member 9)
- SLC9A4 (solute carrier family 9 member A4)
- TMEM41B (transmembrane protein 41B)

Weak evidence from PAR-CLIP, PMID 22100165 (17):
FEM1C, GTF2H5, MCC, MRPS5, NECTIN3, NEK7, PLET1, PRPS1L1, PTCHD1, SAMD8, SEM1, TM6SF1, VLDLR, ZDHHC21, ZNF207, ZNF562, ZNRF2

Weak evidence from PAR-CLIP, PMID 22291592 (1):
- ZBTB20 (zinc finger and BTB domain containing 20)

Weak evidence from PAR-CLIP, PMID 23446348 (16):
- ACTN4 (actinin alpha 4)
- ANP32B (acidic nuclear phosphoprotein 32 family member B)
- BRIX1 (biogenesis of ribosomes BRX1)
- CYP20A1 (cytochrome P450 family 20 subfamily A member 1)
- DDIT4 (DNA damage inducible transcript 4)
- GRM5 (glutamate metabotropic receptor 5)
- LRRC55 (leucine rich repeat containing 55)
- MTHFD2 (methylenetetrahydrofolate dehydrogenase (NADP+ dependent) 2, methenyltetrahydrofolate cyclohydrolase)
- NPM3 (nucleophosmin/nucleoplasmin 3)
- POLR1B (RNA polymerase I subunit B)
- RSBN1 (round spermatid basic protein 1)
- TM9SF3 (transmembrane 9 superfamily member 3)
- TRA2B (transformer 2 beta homolog)
- YOD1 (YOD1 deubiquitinase)
- ZNF154 (zinc finger protein 154)
- ZNF711 (ZFX family zinc finger ZNF711)

Weak evidence from PAR-CLIP, PMID 23592263 (20):
- ERH (ERH mRNA splicing and mitosis factor)
- PEG10 (paternally expressed 10)
- AGO2 (argonaute RISC catalytic component 2)
- KIF2C (kinesin family member 2C)
- SMAD5 (SMAD family member 5)
- FAM3C (FAM3 metabolism regulating signaling molecule C)
- YWHAE (tyrosine 3-monooxygenase/tryptophan 5-monooxygenase activation protein epsilon)
- ANKEF1 (ankyrin repeat and EF-hand domain containing 1)
- ALG9 (ALG9 alpha-1,2-mannosyltransferase)
- CEP120 (centrosomal protein 120)
- KLHL11 (kelch like family member 11)
- PHB2 (prohibitin 2)
- XRCC6 (X-ray repair cross complementing 6)
- DDB1 (damage specific DNA binding protein 1)
- GTPBP2 (GTP binding protein 2)
- MDFIC (MyoD family inhibitor domain containing)
- IL6ST (interleukin 6 cytokine family signal transducer)
- ZBTB38 (zinc finger and BTB domain containing 38)
- MTMR6 (myotubularin related protein 6)
- IPMK (inositol polyphosphate multikinase)

Weak evidence from PAR-CLIP, PMID 24398324 (14):
- SMG1 (SMG1 nonsense mediated mRNA decay associated PI3K related kinase)
- SPRYD4 (SPRY domain containing 4)
- CLIP1 (CAP-Gly domain containing linker protein 1)
- SPPL2A (signal peptide peptidase like 2A)
- SVOP (SV2 related protein)
- CAPZA1 (capping actin protein of muscle Z-line subunit alpha 1)
- PTBP2 (polypyrimidine tract binding protein 2)
- TRIM37 (tripartite motif containing 37)
- INHBA (inhibin subunit beta A)
- UBE2D1 (ubiquitin conjugating enzyme E2 D1)
- CDK4 (cyclin dependent kinase 4)
- CELSR3 (cadherin EGF LAG seven-pass G-type receptor 3)
- CDC50B (cell division cycle 50 P4-ATPase accessory subunit B)
- USP53 (ubiquitin specific peptidase 53)

Weak evidence from PAR-CLIP, PMID 26701625 (6):
NACC2 PKD1 PPP1R18 PTPN1 SDE2 UHMK1

Weak evidence from PAR-CLIP, PMID 27292025 (6):
- TPRA1 (transmembrane protein adipocyte associated 1)
- CDKL2 (cyclin dependent kinase like 2)
- ZMPSTE24 (zinc metallopeptidase STE24)
- CD47 (CD47 molecule)
- RDH11 (retinol dehydrogenase 11)
- RBMS2 (RNA binding motif single stranded interacting protein 2)
